A glycan

## Properties
* Mass: 1235.1
* Composition: (GlcNAc)2 (Man)5

The glycan described above: (GlcNAc)2 (Man)5
KEGG glycan G05798

## Cross-references
* CCSD
* GlyTouCan: G17810MG
* JCGGDB: JCGG-STR011927
